MDM30 (SCF ubiquitin ligase complex subunit MDM30)
Saccharomyces cerevisiae, UbiBrowser, known E3 ligase substrates

E3 family: Other

Substrates (3):
- GAL4 (galactose-responsive transcription factor GAL4): PMID 22199232
- MDM34 (ERMES complex subunit MDM34): PMID 22199232
- FZO1 (mitofusin): PMID 22199232
